# Rapeseed oil, fully hydrogenated superglycerinated (NF)
KEGG drug D09374

Properties:
  Source: Brassica napus, Brassica campestris

Efficacy:
  Pharmaceutic aid

Classification:
  Crude drugs > Dicot plants: rosids > Brassicaceae (mustard family)

Comment:
  Brassicaceae (mustard family) Brassica napus, Brassica campestris seed oil hydrogenated, superglycerinated

Cross-references:
  PubChem: 96026054
